MNXR148733: N-Acetylneuraminate 9-phosphate pyruvate-lyase (pyruvate-phosphorylating)

Reaction: N-acetyl-beta-neuraminate 9-phosphate + 2 H(+) + phosphate = N-acetyl-D-mannosamine 6-phosphate + phosphoenolpyruvate + H2O
Mass and charge balanced.
EC numbers: 2.5.1.56 (N-acetylneuraminate synthase); 2.5.1.57 (N-acylneuraminate-9-phosphate synthase)

The same reaction in each source database:
- BiGG ACNAM9PL (N-Acetylneuraminate 9-phosphate pyruvate-lyase (pyruvate-phosphorylating)): Phosphate + N-Acetylneuraminate 9-phosphate = N-Acetyl-D-mannosamine 6-phosphate + H2O H2O + Phosphoenolpyruvate
- KEGG R04435 (phosphoenolpyruvate:N-acetyl-D-mannosamine-6-phosphate C-(1-carboxyvinyl)transferase (phosphate-hydrolysing, 2-carboxy-2-oxoethyl-forming); N-acetylneuraminate 9-phosphate pyruvate-lyase (pyruvate-phosphorylating)): N-Acetylneuraminate 9-phosphate + Orthophosphate <=> N-Acetyl-D-mannosamine 6-phosphate + Phosphoenolpyruvate + H2O
- MetaCyc RXN-9988: phosphoenolpyruvate + N-acetyl-D-mannosamine 6-phosphate + H2O => N-acetyl-beta-neuraminate 9-phosphate + phosphate
- ModelSEED rxn03064 (phosphoenolpyruvate:N-acetyl-D-mannosamine-6-phosphate C-(1-carboxyvinyl)transferase (phosphate-hydrolysing, 2-carboxy-2-oxoethyl-forming); (pyruvate-phosphorylating); N-Acetylneuraminate 9-phosphate pyruvate-lyase; N-acetylneuraminate 9-phosphate pyruvate-lyase (pyruvate-phosphorylating); R04435): Phosphate + N-Acetylneuraminate 9-phosphate = H2O + Phosphoenolpyruvate + N-Acetylmannosamine 6-phosphate
- VMH ACNAM9PL: Water + N-acetyl-D-mannosamine 6-phosphate(2-) + Phosphoenolpyruvate => hydrogenphosphate + N-Acetylneuraminate 9-phosphate
